BNI1-related protein 1 (BNR1, UniProt P40450)

Organism: Saccharomyces cerevisiae S288C

Regulation
GTP-binding protein RHO1 activates (+) BNI1-related protein 1

Function
Formin; nucleates the formation of linear actin filaments; involved in cell processes such as budding and mitotic spindle orientation which require the formation of polarized actin cables; activity is regulated by Hof1p and by Bud14p-Kel1p-Kel2p complex; functionally redundant with BNI1. - Yeast Genome